Subunit: APLN
Organism: Homo sapiens

Complexes listed under this subunit:
- APLN [Guide2Pharma; PMID 15341513, 12603839, 10777510, 11336787, 12939143]